RPS3P2 (Homo sapiens): relations recorded in Comparative Toxicogenomics Database

RPS3P2 is affected by N-Nitrosopyrrolidine [PMID 32234424].